Regulator: hsa-miR-451a
Type: microRNA
Organism: Homo sapiens
Identifier: URS00002E857A_9606

Targets:
- hsa-miR-451a (microRNA) represses the expression of CXCL16 by post transcriptional regulation. PMID 25391425
- hsa-miR-451a (microRNA) represses the expression of IL6R by post transcriptional regulation. PMID 25623956